flavodoxin (reduced) (cpd15465) in ModelSEED biochemistry

formula H2X, charge 0, mass 3.0

BiGG fldrd, flxr

Formed in:
- NADPH + H+ + flavodoxin (oxidized) <=> NADP + flavodoxin (reduced) (rxn08519, EC 1.18.1.2)
- CoA + Pyruvate + H+ + flavodoxin (oxidized) <=> CO2 + Acetyl-CoA + flavodoxin (reduced) (rxn30514)
Consumed in:
- ATP + flavodoxin (reduced) <=> H2O + dATP + flavodoxin (oxidized) (rxn09235)
- GTP + flavodoxin (reduced) <=> H2O + dGTP + flavodoxin (oxidized) (rxn09236)
- CTP + flavodoxin (reduced) <=> H2O + dCTP + flavodoxin (oxidized) (rxn09237)
- UTP + flavodoxin (reduced) <=> H2O + dUTP + flavodoxin (oxidized) (rxn09238)